Relations between molecules in a Homo sapiens pathway from NCI Pathway Interaction Database (part 1 of 3).
Pathway Commons derived these pairs by rule from the database's reactions. Any PMIDs belong to those reactions, and may not test the pair.

- Ca ++ affects PRKCA [PMID 8486706, 8903320, 9296496, 9398617, 11704645, 11940581 and 6 more]; PRKCB [PMID 8903320, 9296496, 10327068, 11704645, 12598525, 15905535]; PRKCG [PMID 9296496, 15905535].
- GTP affects PLCB1, PLCB3 [PMID 1328213, 8316840, 9115251, 12039967]; PLCB2 [PMID 1328213, 8316840, 9115251, 9799233, 10212262, 10766244 and 6 more]; PLD2 [PMID 7513150, 7929302, 8530346, 9694811, 10037681, 10589680 and 10 more].
- BLK changes the state of ARFGAP1 [PMID 1708307, 8125934, 8316840, 8903320, 9115251, 9388229 and 14 more]; CALM1, CALM2, CALM3 [PMID 1708307, 8125934, 8316840, 8903320, 9115251, 9398617 and 16 more]; CHN2 [PMID 1708307, 8125934, 8316840, 8903320, 9115251, 9398617 and 14 more]; HRAS [PMID 1379346, 1708307, 7637786, 7684828, 7828890, 8125934 and 44 more]; KRAS [PMID 1708307, 8125934, 8316840, 8903320, 9115251, 9398617 and 16 more]; NFATC2 [PMID 1708307, 8125934, 8316840, 8903320, 9115251, 9398617 and 14 more]; NRAS [PMID 1379346, 1708307, 8125934, 8316840, 8903320, 9115251 and 24 more]; PRKCA [PMID 1708307, 8125934, 8316840, 8319594, 8486706, 8903320 and 22 more]; PRKCB, PRKCG [PMID 1708307, 8125934, 8316840, 8319594, 8903320, 9115251 and 16 more]; PRKCD [PMID 1708307, 7935392, 8125934, 8316840, 8319594, 8903320 and 21 more]; PRKCE [PMID 1708307, 7737351, 8125934, 8316840, 8319594, 8486706 and 20 more]; PRKCH [PMID 1708307, 8125934, 8316840, 8319594, 8903320, 9115251 and 14 more]; PRKCQ [PMID 1708307, 3919143, 8125934, 8316840, 8319594, 8903320 and 20 more]; PRRT2 [PMID 1708307, 8125934, 8316840, 8903320, 9115251, 9398617 and 15 more]; RASGRP1 [PMID 1708307, 8125934, 8316840, 8903320, 9115251, 9398617 and 15 more]; RASGRP2 [PMID 1708307, 8125934, 8316840, 8903320, 9115251, 9398617 and 15 more]; RRAS [PMID 1708307, 8125934, 8316840, 8903320, 9115251, 9228027 and 22 more]; TRPC3 [PMID 1708307, 8125934, 8316840, 8903320, 9115251, 9398617 and 14 more].
- BLNK changes the state of ARFGAP1 [PMID 1319997, 1708307, 2558572, 3144974, 8125934, 8316840 and 21 more]; CALM1, CALM2, CALM3 [PMID 1319997, 1708307, 2558572, 3144974, 8125934, 8316840 and 23 more]; CHN2 [PMID 1319997, 1708307, 2558572, 3144974, 8125934, 8316840 and 21 more]; HRAS [PMID 1319997, 1379346, 1708307, 2558572, 3144974, 7637786 and 51 more]; KRAS [PMID 1319997, 1708307, 2558572, 3144974, 8125934, 8316840 and 23 more]; NFATC2 [PMID 1319997, 1708307, 2558572, 3144974, 8125934, 8316840 and 21 more]; NRAS [PMID 1319997, 1379346, 1708307, 2558572, 3144974, 8125934 and 31 more]; PRKCA [PMID 1319997, 1374290, 1376928, 1599430, 1705565, 1708307 and 48 more]; PRKCB [PMID 1319997, 1374290, 1376928, 1599430, 1705565, 1708307 and 39 more]; PRKCD [PMID 1319997, 1374290, 1376928, 1599430, 1705565, 1708307 and 38 more]; PRKCE [PMID 1319997, 1374290, 1376928, 1599430, 1705565, 1708307 and 38 more]; PRKCG [PMID 1319997, 1374290, 1376928, 1599430, 1705565, 1708307 and 35 more]; PRKCH [PMID 1319997, 1374290, 1376928, 1599430, 1705565, 1708307 and 32 more]; PRKCQ [PMID 1319997, 1374290, 1376928, 1599430, 1705565, 1708307 and 38 more]; PRRT2 [PMID 1319997, 1708307, 2558572, 3144974, 8125934, 8316840 and 22 more]; RASGRP1 [PMID 1319997, 1374290, 1376928, 1599430, 1705565, 1708307 and 40 more]; RASGRP2 [PMID 1319997, 1374290, 1376928, 1599430, 1705565, 1708307 and 34 more]; RRAS [PMID 1319997, 1708307, 2558572, 3144974, 8125934, 8316840 and 29 more]; TRPC3 [PMID 1319997, 1374290, 1376928, 1599430, 1705565, 1708307 and 36 more].
- BTK changes the state of ARFGAP1 [PMID 1319997, 1708307, 2558572, 3144974, 8125934, 8316840 and 21 more]; CALM1, CALM2, CALM3 [PMID 1319997, 1708307, 2558572, 3144974, 8125934, 8316840 and 23 more]; CHN2 [PMID 1319997, 1708307, 2558572, 3144974, 8125934, 8316840 and 21 more]; HRAS [PMID 1319997, 1379346, 1708307, 2558572, 3144974, 7637786 and 51 more]; KRAS [PMID 1319997, 1708307, 2558572, 3144974, 8125934, 8316840 and 23 more]; NFATC2 [PMID 1319997, 1708307, 2558572, 3144974, 8125934, 8316840 and 21 more]; NRAS [PMID 1319997, 1379346, 1708307, 2558572, 3144974, 8125934 and 31 more]; PRKCA [PMID 1319997, 1374290, 1376928, 1599430, 1705565, 1708307 and 54 more]; PRKCB [PMID 1319997, 1374290, 1376928, 1599430, 1705565, 1708307 and 45 more]; PRKCD [PMID 1319997, 1374290, 1376928, 1599430, 1705565, 1708307 and 54 more]; PRKCE [PMID 1319997, 1374290, 1376928, 1599430, 1705565, 1708307 and 45 more]; PRKCG [PMID 1319997, 1374290, 1376928, 1599430, 1705565, 1708307 and 35 more]; PRKCH [PMID 1319997, 1374290, 1376928, 1599430, 1705565, 1708307 and 32 more]; PRKCQ [PMID 1319997, 1374290, 1376928, 1599430, 1705565, 1708307 and 47 more]; PRRT2 [PMID 1319997, 1708307, 2558572, 3144974, 8125934, 8316840 and 22 more]; RASGRP1 [PMID 1319997, 1374290, 1376928, 1599430, 1705565, 1708307 and 48 more]; RASGRP2 [PMID 1319997, 1374290, 1376928, 1599430, 1705565, 1708307 and 42 more]; RRAS [PMID 1319997, 1708307, 2558572, 3144974, 8125934, 8316840 and 29 more]; TRPC3 [PMID 1319997, 1374290, 1376928, 1599430, 1705565, 1708307 and 43 more].
- CBL changes the state of ARFGAP1 [PMID 1708307, 8125934, 8316840, 8903320, 9115251, 9388229 and 14 more]; CALM1, CALM2, CALM3 [PMID 1708307, 8125934, 8316840, 8903320, 9115251, 9398617 and 16 more]; CHN2 [PMID 1708307, 8125934, 8316840, 8903320, 9115251, 9398617 and 14 more]; HRAS [PMID 1379346, 1708307, 7637786, 7684828, 7828890, 8125934 and 44 more]; KRAS [PMID 1708307, 8125934, 8316840, 8903320, 9115251, 9398617 and 16 more]; NFATC2 [PMID 1708307, 8125934, 8316840, 8903320, 9115251, 9398617 and 14 more]; NRAS [PMID 1379346, 1708307, 8125934, 8316840, 8903320, 9115251 and 24 more]; PRKCA [PMID 1334462, 1708307, 2196173, 8125934, 8316840, 8319594 and 26 more]; PRKCB [PMID 1334462, 1708307, 2196173, 8125934, 8316840, 8319594 and 20 more]; PRKCD [PMID 1334462, 1708307, 2196173, 7499357, 7935392, 8125934 and 34 more]; PRKCE [PMID 1334462, 1708307, 2196173, 7737351, 8125934, 8316840 and 25 more]; PRKCG [PMID 1708307, 8125934, 8316840, 8319594, 8903320, 9115251 and 16 more]; PRKCH [PMID 1708307, 8125934, 8316840, 8319594, 8903320, 9115251 and 14 more]; PRKCQ [PMID 1334462, 1708307, 2196173, 3919143, 8125934, 8316840 and 27 more]; PRRT2 [PMID 1708307, 8125934, 8316840, 8903320, 9115251, 9398617 and 15 more]; RASGRP1 [PMID 1334462, 1708307, 2196173, 8125934, 8316840, 8903320 and 21 more]; RASGRP2 [PMID 1334462, 1708307, 2196173, 8125934, 8316840, 8903320 and 21 more]; RRAS [PMID 1708307, 8125934, 8316840, 8903320, 9115251, 9228027 and 22 more]; TRPC3 [PMID 1334462, 1708307, 2196173, 8125934, 8316840, 8903320 and 19 more].
- CXCL8 changes the state of GNA14, GNA15 [PMID 8316840]; GNAI2 [PMID 8662698, 8903513, 10188995]; GNB1, GNG2 [PMID 8316840, 8662698, 8903513, 10188995].
- CXCR2 changes the state of GNA14, GNA15 [PMID 8316840]; GNAI2 [PMID 8662698, 10188995]; GNB1, GNG2 [PMID 8316840, 8662698, 10188995].
- DNM1 changes the state of ARRB1, CXCL8 [PMID 8702597, 9726994, 10196223, 10347185, 10623425, 12411301 and 3 more]; ARRB2 [PMID 8702597, 9726994, 10085139, 10196223, 10347185, 10623425 and 8 more]; CXCR2 [PMID 8702597, 9726994, 10196223, 10623425, 12411301, 12626541 and 2 more].
- DOCK2 changes the state of RAC2 [PMID 7479768, 10847683, 11704860, 11919634, 14675773, 15023524 and 15 more].
- ELMO1 changes the state of RAC2 [PMID 18662984].
- FGR changes the state of ARFGAP1 [PMID 1708307, 8125934, 8316840, 8903320, 9115251, 9388229 and 14 more]; CALM1, CALM2, CALM3 [PMID 1708307, 8125934, 8316840, 8903320, 9115251, 9398617 and 16 more]; CHN2 [PMID 1708307, 8125934, 8316840, 8903320, 9115251, 9398617 and 14 more]; DOCK2 [PMID 18662984]; HRAS [PMID 1379346, 1708307, 7637786, 7684828, 7828890, 8125934 and 44 more]; KRAS [PMID 1708307, 8125934, 8316840, 8903320, 9115251, 9398617 and 16 more]; NFATC2 [PMID 1708307, 8125934, 8316840, 8903320, 9115251, 9398617 and 14 more]; NRAS [PMID 1379346, 1708307, 8125934, 8316840, 8903320, 9115251 and 24 more]; PRKCA [PMID 1708307, 8125934, 8316840, 8319594, 8486706, 8903320 and 22 more]; PRKCB, PRKCG [PMID 1708307, 8125934, 8316840, 8319594, 8903320, 9115251 and 16 more]; PRKCD [PMID 1708307, 7935392, 8125934, 8316840, 8319594, 8903320 and 21 more]; PRKCE [PMID 1708307, 7737351, 8125934, 8316840, 8319594, 8486706 and 20 more]; PRKCH [PMID 1708307, 8125934, 8316840, 8319594, 8903320, 9115251 and 14 more]; PRKCQ [PMID 1708307, 3919143, 8125934, 8316840, 8319594, 8903320 and 20 more]; PRRT2 [PMID 1708307, 8125934, 8316840, 8903320, 9115251, 9398617 and 15 more]; RASGRP1 [PMID 1708307, 8125934, 8316840, 8903320, 9115251, 9398617 and 15 more]; RASGRP2 [PMID 1708307, 8125934, 8316840, 8903320, 9115251, 9398617 and 15 more]; RRAS [PMID 1708307, 8125934, 8316840, 8903320, 9115251, 9228027 and 22 more]; TRPC3 [PMID 1708307, 8125934, 8316840, 8903320, 9115251, 9398617 and 14 more].
- FYN changes the state of ARFGAP1 [PMID 1708307, 8125934, 8316840, 8903320, 9115251, 9388229 and 14 more]; CALM1, CALM2, CALM3 [PMID 1708307, 8125934, 8316840, 8903320, 9115251, 9398617 and 16 more]; CHN2 [PMID 1708307, 8125934, 8316840, 8903320, 9115251, 9398617 and 15 more]; HRAS [PMID 1371879, 1377053, 1379346, 1569084, 1708307, 1721591 and 143 more]; KRAS [PMID 1371879, 1377053, 1569084, 1708307, 1721591, 1898771 and 121 more]; NFATC2 [PMID 1708307, 8125934, 8316840, 8903320, 9115251, 9398617 and 14 more]; NRAS [PMID 1371879, 1377053, 1379346, 1569084, 1708307, 1721591 and 127 more]; PRKCA [PMID 1334462, 1708307, 2196173, 8125934, 8316840, 8319594 and 26 more]; PRKCB [PMID 1334462, 1708307, 2196173, 8125934, 8316840, 8319594 and 20 more]; PRKCD [PMID 1334462, 1708307, 2196173, 7499357, 7935392, 8125934 and 35 more]; PRKCE [PMID 1334462, 1708307, 2196173, 7737351, 8125934, 8316840 and 25 more]; PRKCG [PMID 1708307, 8125934, 8316840, 8319594, 8903320, 9115251 and 16 more]; PRKCH [PMID 1708307, 8125934, 8316840, 8319594, 8903320, 9115251 and 14 more]; PRKCQ [PMID 1334462, 1708307, 2196173, 3919143, 8125934, 8316840 and 27 more]; PRRT2 [PMID 1708307, 8125934, 8316840, 8903320, 9115251, 9398617 and 15 more]; RASGRP1 [PMID 1334462, 1708307, 2196173, 8125934, 8316840, 8903320 and 21 more]; RASGRP2 [PMID 1334462, 1708307, 2196173, 8125934, 8316840, 8903320 and 21 more]; RRAS [PMID 1708307, 7997267, 8125934, 8316840, 8903320, 9032297 and 28 more]; TRPC3 [PMID 1334462, 1708307, 2196173, 8125934, 8316840, 8903320 and 19 more].
- GAB1 changes the state of ABI1 [PMID 1374684, 1381348, 1652056, 2466336, 2833705, 7543144 and 163 more]; ABI2, WASF1 [PMID 1374684, 1381348, 1652056, 2466336, 2833705, 7543144 and 151 more]; ADAP1 [PMID 1652056, 7982920, 8052307, 9029085, 9307042, 9593664 and 24 more]; AKT1 [PMID 1374684, 1381348, 1652056, 2466336, 2833705, 7543144 and 193 more]; AKT2 [PMID 1374684, 1381348, 1652056, 2466336, 2833705, 7543144 and 149 more]; AKT3 [PMID 1374684, 1381348, 1652056, 2466336, 2833705, 7543144 and 144 more]; APC, ARHGEF4 [PMID 1652056, 7982920, 8052307, 9029085, 9307042, 9593664 and 24 more]; ARAP3 [PMID 1652056, 7982920, 8052307, 9029085, 9307042, 9593664 and 24 more]; ARF6 [PMID 1652056, 7982920, 8052307, 9029085, 9307042, 9593664 and 27 more]; BRK1, CYFIP2, NCKAP1, WASF2 [PMID 1374684, 1381348, 1652056, 2466336, 2833705, 7543144 and 159 more]; BTK [PMID 1374684, 1381348, 1652056, 2466336, 2833705, 7543144 and 159 more]; CYTH1 [PMID 1652056, 7982920, 8052307, 9029085, 9072969, 9307042 and 25 more]; CYTH2 [PMID 1652056, 7982920, 8052307, 9029085, 9072969, 9307042 and 27 more]; CYTH3 [PMID 1652056, 7982920, 8052307, 9029085, 9072969, 9307042 and 28 more]; DOK1 [PMID 1652056, 7982920, 8052307, 9029085, 9307042, 9593664 and 25 more]; EPS8 [PMID 1652056, 7982920, 8052307, 9029085, 9307042, 9593664 and 29 more]; GSN [PMID 1652056, 7982920, 8052307, 8744948, 9029085, 9307042 and 24 more]; HRAS [PMID 1549362, 1652056, 2116237, 2121370, 2833817, 7637787 and 55 more]; ITK [PMID 1374684, 1381348, 1652056, 2466336, 2833705, 7543144 and 147 more]; MTOR [PMID 1652056, 7982920, 8052307, 9029085, 9307042, 9593664 and 27 more]; PDPK1 [PMID 1374684, 1381348, 1652056, 2466336, 2833705, 7543144 and 147 more]; PIK3CA [PMID 1375946, 1381348, 1652056, 1718989, 7499247, 7513258 and 70 more]; RAC1 [PMID 1374684, 1381348, 1652056, 2466336, 2833705, 7479768 and 354 more]; SGK1 [PMID 1652056, 7982920, 8052307, 9029085, 9307042, 9593664 and 25 more]; SOS1 [PMID 1374684, 1381348, 1652056, 2466336, 2833705, 7543144 and 167 more]; VAV2 [PMID 1374684, 1381348, 1652056, 2466336, 2833705, 7543144 and 155 more].
- Each of GNA14, GNA15 changes the state of PLCB1, PLCB3 [PMID 1328213, 8316840, 9115251, 12039967]; PLCB2 [PMID 1328213, 8316840, 9115251, 10766244, 10779527, 12039967 and 2 more]; PRKCA [PMID 1319997, 1333955, 1644792, 2550068, 2558572, 2841328 and 42 more]; PRKCB [PMID 1319997, 1333955, 1644792, 2550068, 2558572, 2841328 and 34 more]; PRKCG [PMID 1319997, 1333955, 1644792, 2550068, 2558572, 2841328 and 25 more].
- GNAI2 changes the state of DOCK2 [PMID 18662984]; PRKCA [PMID 1883394, 8125934, 8486706, 8903320, 9296496, 9398617 and 21 more]; PRKCB [PMID 1883394, 8125934, 8903320, 9296496, 9846481, 10327068 and 16 more]; PRKCG [PMID 1883394, 8125934, 9296496, 9846481, 10677043, 11287959 and 12 more].
- GNB1 changes the state of ABI1 [PMID 1374684, 1381348, 1652056, 2466336, 2833705, 7543144 and 163 more]; ABI2, WASF1 [PMID 1374684, 1381348, 1652056, 2466336, 2833705, 7543144 and 151 more]; ADAP1 [PMID 1652056, 7982920, 8052307, 9029085, 9307042, 9593664 and 24 more]; AKT1 [PMID 1374684, 1381348, 1652056, 2466336, 2833705, 7543144 and 183 more]; AKT2 [PMID 1374684, 1381348, 1652056, 2466336, 2833705, 7543144 and 149 more]; AKT3 [PMID 1374684, 1381348, 1652056, 2466336, 2833705, 7543144 and 144 more]; APC, ARHGEF4 [PMID 1652056, 7982920, 8052307, 9029085, 9307042, 9593664 and 24 more]; ARAP3 [PMID 1652056, 7982920, 8052307, 9029085, 9307042, 9593664 and 24 more]; ARF6 [PMID 1652056, 7982920, 8052307, 9029085, 9307042, 9593664 and 27 more]; BRK1, CYFIP2, NCKAP1, WASF2 [PMID 1374684, 1381348, 1652056, 2466336, 2833705, 7543144 and 159 more]; BTK [PMID 1374684, 1381348, 1652056, 2466336, 2833705, 7543144 and 157 more]; CYTH1 [PMID 1652056, 7982920, 8052307, 9029085, 9072969, 9307042 and 25 more]; CYTH2 [PMID 1652056, 7982920, 8052307, 9029085, 9072969, 9307042 and 27 more]; CYTH3 [PMID 1652056, 7982920, 8052307, 9029085, 9072969, 9307042 and 28 more]; DOK1 [PMID 1652056, 7982920, 8052307, 9029085, 9307042, 9593664 and 25 more]; EPS8 [PMID 1652056, 7982920, 8052307, 9029085, 9307042, 9593664 and 29 more]; GAB1 [PMID 1374684, 1381348, 1652056, 2466336, 2833705, 7543144 and 147 more]; GSN [PMID 1652056, 7982920, 8052307, 8744948, 9029085, 9307042 and 24 more]; HRAS [PMID 1549362, 1652056, 2116237, 2121370, 2833817, 7637787 and 67 more]; ITK [PMID 1374684, 1381348, 1652056, 2466336, 2833705, 7543144 and 147 more]; MTOR [PMID 1652056, 7982920, 8052307, 9029085, 9307042, 9593664 and 27 more]; PDPK1 [PMID 1374684, 1381348, 1652056, 2466336, 2833705, 7543144 and 146 more]; PIK3CA [PMID 1652056, 7637810, 7982920, 8052307, 8086421, 8090789 and 40 more]; PLCB1 [PMID 1328213, 8316840, 12039967, 17675482]; PLCB2 [PMID 1328213, 8316840, 10766244, 10779527, 12039967, 12716374 and 2 more]; PLCB3 [PMID 1328213, 8316840, 10669417, 12039967, 17675482]; RAC1 [PMID 1374684, 1381348, 1652056, 2466336, 2833705, 7543144 and 198 more]; SGK1 [PMID 1652056, 7982920, 8052307, 9029085, 9307042, 9593664 and 25 more]; SOS1 [PMID 1374684, 1381348, 1652056, 2466336, 2833705, 7543144 and 167 more]; VAV2 [PMID 1374684, 1381348, 1652056, 2466336, 2833705, 7543144 and 155 more].
- GNG2 changes the state of ABI1 [PMID 1374684, 1381348, 1652056, 2466336, 2833705, 7543144 and 163 more]; ABI2, WASF1 [PMID 1374684, 1381348, 1652056, 2466336, 2833705, 7543144 and 151 more]; ADAP1 [PMID 1652056, 7982920, 8052307, 9029085, 9307042, 9593664 and 24 more]; AKT1 [PMID 1374684, 1381348, 1652056, 2466336, 2833705, 7543144 and 183 more]; AKT2 [PMID 1374684, 1381348, 1652056, 2466336, 2833705, 7543144 and 149 more]; AKT3 [PMID 1374684, 1381348, 1652056, 2466336, 2833705, 7543144 and 144 more]; APC, ARHGEF4 [PMID 1652056, 7982920, 8052307, 9029085, 9307042, 9593664 and 24 more]; ARAP3 [PMID 1652056, 7982920, 8052307, 9029085, 9307042, 9593664 and 24 more]; ARF6 [PMID 1652056, 7982920, 8052307, 9029085, 9307042, 9593664 and 27 more]; BRK1, CYFIP2, NCKAP1, WASF2 [PMID 1374684, 1381348, 1652056, 2466336, 2833705, 7543144 and 159 more]; BTK [PMID 1374684, 1381348, 1652056, 2466336, 2833705, 7543144 and 157 more]; CYTH1 [PMID 1652056, 7982920, 8052307, 9029085, 9072969, 9307042 and 25 more]; CYTH2 [PMID 1652056, 7982920, 8052307, 9029085, 9072969, 9307042 and 27 more]; CYTH3 [PMID 1652056, 7982920, 8052307, 9029085, 9072969, 9307042 and 28 more]; DOK1 [PMID 1652056, 7982920, 8052307, 9029085, 9307042, 9593664 and 25 more]; EPS8 [PMID 1652056, 7982920, 8052307, 9029085, 9307042, 9593664 and 29 more]; GAB1 [PMID 1374684, 1381348, 1652056, 2466336, 2833705, 7543144 and 147 more]; GSN [PMID 1652056, 7982920, 8052307, 8744948, 9029085, 9307042 and 24 more]; HRAS [PMID 1549362, 1652056, 2116237, 2121370, 2833817, 7637787 and 67 more]; ITK [PMID 1374684, 1381348, 1652056, 2466336, 2833705, 7543144 and 147 more]; MTOR [PMID 1652056, 7982920, 8052307, 9029085, 9307042, 9593664 and 27 more]; PDPK1 [PMID 1374684, 1381348, 1652056, 2466336, 2833705, 7543144 and 146 more]; PIK3CA [PMID 1652056, 7637810, 7982920, 8052307, 8086421, 8090789 and 40 more]; PLCB1 [PMID 1328213, 8316840, 12039967, 17675482]; PLCB2 [PMID 1328213, 8316840, 10212262, 10766244, 10779527, 12039967 and 3 more]; PLCB3 [PMID 1328213, 8316840, 10669417, 12039967, 17675482]; RAC1 [PMID 1374684, 1381348, 1652056, 2466336, 2833705, 7543144 and 198 more]; SGK1 [PMID 1652056, 7982920, 8052307, 9029085, 9307042, 9593664 and 25 more]; SOS1 [PMID 1374684, 1381348, 1652056, 2466336, 2833705, 7543144 and 167 more]; VAV2 [PMID 1374684, 1381348, 1652056, 2466336, 2833705, 7543144 and 155 more].
- GRAP2 changes the state of ABI1 [PMID 1374684, 1381348, 1652056, 2466336, 2833705, 7543144 and 163 more]; ABI2, WASF1 [PMID 1374684, 1381348, 1652056, 2466336, 2833705, 7543144 and 151 more]; ADAP1 [PMID 1652056, 7982920, 8052307, 9029085, 9307042, 9593664 and 24 more]; AKT1 [PMID 1374684, 1381348, 1652056, 2466336, 2833705, 7543144 and 183 more]; AKT2 [PMID 1374684, 1381348, 1652056, 2466336, 2833705, 7543144 and 149 more]; AKT3 [PMID 1374684, 1381348, 1652056, 2466336, 2833705, 7543144 and 144 more]; APC, ARHGEF4 [PMID 1652056, 7982920, 8052307, 9029085, 9307042, 9593664 and 24 more]; ARAP3 [PMID 1652056, 7982920, 8052307, 9029085, 9307042, 9593664 and 24 more]; ARF6 [PMID 1652056, 7982920, 8052307, 9029085, 9307042, 9593664 and 27 more]; ARFGAP1 [PMID 1708307, 8125934, 8316840, 8903320, 9115251, 9388229 and 14 more]; BRK1, CYFIP2, NCKAP1, WASF2 [PMID 1374684, 1381348, 1652056, 2466336, 2833705, 7543144 and 159 more]; BTK [PMID 1374684, 1381348, 1652056, 2466336, 2833705, 7518558 and 157 more]; CALM1, CALM2, CALM3 [PMID 1708307, 8125934, 8316840, 8903320, 9115251, 9398617 and 16 more]; CHN2 [PMID 1708307, 8125934, 8316840, 8903320, 9115251, 9398617 and 14 more]; CYTH1 [PMID 1652056, 7982920, 8052307, 9029085, 9072969, 9307042 and 25 more]; CYTH2 [PMID 1652056, 7982920, 8052307, 9029085, 9072969, 9307042 and 27 more]; CYTH3 [PMID 1652056, 7982920, 8052307, 9029085, 9072969, 9307042 and 28 more]; DOK1 [PMID 1652056, 7982920, 8052307, 9029085, 9307042, 9593664 and 25 more]; EPS8 [PMID 1652056, 7982920, 8052307, 9029085, 9307042, 9593664 and 29 more]; GAB1 [PMID 1374684, 1381348, 1652056, 2466336, 2833705, 7543144 and 147 more]; GSN [PMID 1652056, 7982920, 8052307, 8744948, 9029085, 9307042 and 24 more]; HRAS [PMID 1379346, 1549362, 1652056, 1708307, 2116237, 2121370 and 106 more]; ITK [PMID 1652056, 7518558, 7982920, 8052307, 8629002, 8630736 and 29 more]; KRAS [PMID 1708307, 8125934, 8316840, 8903320, 9115251, 9398617 and 16 more]; MTOR [PMID 1652056, 7982920, 8052307, 9029085, 9307042, 9593664 and 27 more]; NFATC2 [PMID 1708307, 8125934, 8316840, 8903320, 9115251, 9398617 and 14 more]; NRAS [PMID 1379346, 1708307, 8125934, 8316840, 8903320, 9115251 and 24 more]; PDPK1 [PMID 1374684, 1381348, 1652056, 2466336, 2833705, 7543144 and 146 more]; PIK3CA [PMID 1652056, 7982920, 8052307, 9029085, 9307042, 9593664 and 23 more]; PRKCA [PMID 1334462, 1708307, 2196173, 7612269, 8034732, 8125934 and 31 more].
- GRAP2 changes the state of PRKCB [PMID 1334462, 1708307, 2196173, 7612269, 8034732, 8125934 and 25 more]; PRKCD [PMID 1334462, 1708307, 2196173, 7499357, 7612269, 7935392 and 39 more]; PRKCE [PMID 1334462, 1708307, 2196173, 7612269, 7737351, 8034732 and 30 more]; PRKCG [PMID 1708307, 8125934, 8316840, 8319594, 8903320, 9115251 and 16 more]; PRKCH [PMID 1708307, 8125934, 8316840, 8319594, 8903320, 9115251 and 14 more]; PRKCQ [PMID 1334462, 1708307, 2196173, 3919143, 7612269, 8034732 and 32 more]; PRRT2 [PMID 1708307, 8125934, 8316840, 8903320, 9115251, 9398617 and 15 more]; RAC1 [PMID 1374684, 1381348, 1652056, 2466336, 2833705, 7543144 and 210 more]; RASGRP1 [PMID 1334462, 1708307, 2196173, 7612269, 8034732, 8125934 and 26 more]; RASGRP2 [PMID 1334462, 1708307, 2196173, 7612269, 8034732, 8125934 and 26 more]; RRAS [PMID 1708307, 8125934, 8316840, 8903320, 9115251, 9228027 and 22 more]; SGK1 [PMID 1652056, 7982920, 8052307, 9029085, 9307042, 9593664 and 25 more]; SOS1 [PMID 1374684, 1381348, 1652056, 2466336, 2833705, 7543144 and 156 more]; TRPC3 [PMID 1334462, 1708307, 2196173, 7612269, 8034732, 8125934 and 24 more]; VAV2 [PMID 1374684, 1381348, 1652056, 2466336, 2833705, 7543144 and 145 more].
- HCK changes the state of ARFGAP1 [PMID 1708307, 8125934, 8316840, 8903320, 9115251, 9388229 and 14 more]; CALM1, CALM2, CALM3 [PMID 1708307, 8125934, 8316840, 8903320, 9115251, 9398617 and 16 more]; CHN2 [PMID 1708307, 8125934, 8316840, 8903320, 9115251, 9398617 and 14 more]; DOCK2 [PMID 18662984]; HRAS [PMID 1379346, 1708307, 7637786, 7684828, 7828890, 8125934 and 44 more]; KRAS [PMID 1708307, 8125934, 8316840, 8903320, 9115251, 9398617 and 22 more]; NFATC2 [PMID 1708307, 8125934, 8316840, 8903320, 9115251, 9398617 and 14 more]; NRAS [PMID 1379346, 1708307, 8125934, 8316840, 8903320, 9115251 and 24 more]; PRKCA [PMID 1334462, 1708307, 2196173, 8125934, 8316840, 8319594 and 26 more]; PRKCB [PMID 1334462, 1708307, 2196173, 8125934, 8316840, 8319594 and 20 more]; PRKCD [PMID 1334462, 1708307, 2196173, 7499357, 7935392, 8125934 and 35 more]; PRKCE [PMID 1334462, 1708307, 2196173, 7737351, 8125934, 8316840 and 25 more]; PRKCG [PMID 1708307, 8125934, 8316840, 8319594, 8903320, 9115251 and 16 more]; PRKCH [PMID 1708307, 8125934, 8316840, 8319594, 8903320, 9115251 and 14 more]; PRKCQ [PMID 1334462, 1708307, 2196173, 3919143, 8125934, 8316840 and 27 more]; PRRT2 [PMID 1708307, 8125934, 8316840, 8903320, 9115251, 9398617 and 15 more]; RASGRP1 [PMID 1334462, 1708307, 2196173, 8125934, 8316840, 8903320 and 21 more]; RASGRP2 [PMID 1334462, 1708307, 2196173, 8125934, 8316840, 8903320 and 21 more]; RRAS [PMID 1708307, 8125934, 8316840, 8903320, 9115251, 9228027 and 22 more]; TRPC3 [PMID 1334462, 1708307, 2196173, 8125934, 8316840, 8903320 and 19 more].
- HRAS changes the state of ABI1 [PMID 1652056, 7982920, 8052307, 9029085, 9307042, 9593664 and 38 more]; ABI2, WASF1 [PMID 1652056, 7982920, 8052307, 9029085, 9307042, 9593664 and 25 more]; ADAP1 [PMID 1652056, 7982920, 8052307, 9029085, 9307042, 9593664 and 24 more]; AKT1 [PMID 1652056, 7637810, 7982920, 8052307, 8524413, 8617294 and 63 more]; AKT2, AKT3 [PMID 1652056, 7982920, 8052307, 9029085, 9307042, 9512493 and 24 more]; APC, ARHGEF4 [PMID 1652056, 7982920, 8052307, 9029085, 9307042, 9593664 and 24 more]; ARAP3 [PMID 1652056, 7982920, 8052307, 9029085, 9307042, 9593664 and 24 more]; ARF6 [PMID 1652056, 7982920, 8052307, 9029085, 9307042, 9593664 and 27 more]; BRK1, CYFIP2, NCKAP1 [PMID 1652056, 7982920, 8052307, 9029085, 9307042, 9593664 and 35 more]; BTK, ITK [PMID 1652056, 7982920, 8052307, 9029085, 9307042, 9326591 and 24 more]; CYTH1 [PMID 1652056, 7982920, 8052307, 9029085, 9072969, 9307042 and 25 more]; CYTH2 [PMID 1652056, 7982920, 8052307, 9029085, 9072969, 9307042 and 27 more]; CYTH3 [PMID 1652056, 7982920, 8052307, 9029085, 9072969, 9307042 and 28 more]; DOK1 [PMID 1652056, 7982920, 8052307, 9029085, 9307042, 9593664 and 25 more]; EPS8, SOS1 [PMID 1652056, 7982920, 8052307, 9029085, 9307042, 9593664 and 29 more]; GAB1 [PMID 1652056, 7982920, 8052307, 9029085, 9307042, 9593664 and 28 more]; GSN [PMID 1652056, 7982920, 8052307, 8744948, 9029085, 9307042 and 24 more]; MTOR [PMID 1652056, 7982920, 8052307, 9029085, 9307042, 9593664 and 27 more]; PDPK1 [PMID 1652056, 7982920, 8052307, 9029085, 9307042, 9593664 and 25 more]; PIK3CA [PMID 1375946, 1381348, 1652056, 1718989, 7499247, 7513258 and 55 more]; RAC1 [PMID 1652056, 7627555, 7982920, 8052307, 9029085, 9307042 and 67 more]; SGK1 [PMID 1652056, 7982920, 8052307, 9029085, 9307042, 9593664 and 25 more]; VAV2 [PMID 1652056, 7982920, 8052307, 9029085, 9307042, 9438848 and 25 more]; WASF2 [PMID 1652056, 7982920, 8052307, 9029085, 9307042, 9593664 and 34 more].
- ITK changes the state of ARFGAP1 [PMID 1708307, 8125934, 8316840, 8903320, 9115251, 9388229 and 14 more]; CALM1, CALM2, CALM3 [PMID 1708307, 8125934, 8316840, 8903320, 9115251, 9398617 and 16 more]; CHN2 [PMID 1708307, 8125934, 8316840, 8903320, 9115251, 9398617 and 14 more]; HRAS [PMID 1379346, 1708307, 7637786, 7684828, 7828890, 8125934 and 44 more]; KRAS [PMID 1708307, 8125934, 8316840, 8903320, 9115251, 9398617 and 16 more]; NFATC2 [PMID 1708307, 8125934, 8316840, 8903320, 9115251, 9398617 and 14 more]; NRAS [PMID 1379346, 1708307, 8125934, 8316840, 8903320, 9115251 and 24 more]; PRKCA [PMID 1708307, 7612269, 8034732, 8125934, 8316840, 8319594 and 28 more]; PRKCB [PMID 1708307, 7612269, 8034732, 8125934, 8316840, 8319594 and 22 more]; PRKCD [PMID 1708307, 7499357, 7612269, 7935392, 8034732, 8125934 and 36 more]; PRKCE [PMID 1708307, 7612269, 7737351, 8034732, 8125934, 8316840 and 27 more]; PRKCG [PMID 1708307, 8125934, 8316840, 8319594, 8903320, 9115251 and 16 more]; PRKCH [PMID 1708307, 8125934, 8316840, 8319594, 8903320, 9115251 and 14 more]; PRKCQ [PMID 1708307, 3919143, 7612269, 8034732, 8125934, 8316840 and 29 more]; PRRT2 [PMID 1708307, 8125934, 8316840, 8903320, 9115251, 9398617 and 15 more]; RASGRP1 [PMID 1708307, 7612269, 8034732, 8125934, 8316840, 8903320 and 23 more]; RASGRP2 [PMID 1708307, 7612269, 8034732, 8125934, 8316840, 8903320 and 23 more]; RRAS [PMID 1708307, 8125934, 8316840, 8903320, 9115251, 9228027 and 22 more]; TRPC3 [PMID 1708307, 7612269, 8034732, 8125934, 8316840, 8903320 and 21 more].

Genes (101): ABI1, ABI2, ADAP1, AKT1, AKT2, AKT3, APC, ARAP3, ARF6, ARFGAP1, ARHGEF4, ARRB1, ARRB2, BLK, BLNK, BRK1, BTK, CALM1, CALM2, CALM3, CBL, CHN2, CXCL8, CXCR2, CYFIP2, CYTH1, CYTH2, CYTH3, DNM1, DOCK2, DOK1, ELMO1, EPS8, FGR, FYN, GAB1, GNA14, GNA15, GNAI2, GNB1, GNG2, GRAP2, GSN, HCK, HRAS, ITK, KIRREL1, KRAS, LAT, LCK, LCP2, LYN, MTG1, MTOR, NCKAP1, NFATC2, NPHS1, NPHS2, NRAS, PDGFB, PDGFRB, PDPK1, PIK3CA, PIK3CG, PIK3R6, PLCB1, PLCB2, PLCB3, PLCG1, PLCG2, PLD2, PPP2CA, PPP2R1A, PRKCA, PRKCB, PRKCD, PRKCE, PRKCG, PRKCH, PRKCQ, PRRT2, RAB11A, RAB5A, RAB7A, RAC1, RAC2, RASGRP1, RASGRP2, RRAS, SGK1, SOS1, SRC, SYK, TRPC3, VASP, VAV1, VAV2, WASF1, WASF2, YES1, ZAP70
Small molecules (3): 1D-myo-inositol 1,4,5-trisphosphate; Ca ++; GTP

Pathway: IL8- and CXCR2-mediated signaling events